Reaction catalysed:
- putrescine + O2 + H2O = 4-aminobutanal + H2O2 + NH4(+)
Rhea reactions: putrescine + O2 + H2O = 4-aminobutanal + H2O2 + NH4(+) (RHEA:18273)
Cofactors recorded on its proteins: Cu cation (2), Zn(2+) (2), L-topaquinone residue (2), Mn(2+) (2), FAD (1)
Pathways recorded on its proteins:
- Amine and polyamine degradation; putrescine degradation (1)
- Amine and polyamine degradation (1)

Swiss-Prot proteins (3 in 2 organisms):
- Heliotropium indicum (Indian heliotrope): AO2 (A0A8T9EMJ1), HSO (A0A8T9EMC0)
- Kocuria rosea (Deinococcus erythromyxa) (Micrococcus rubens): puo (P40974)

This is EC 1.4.3.10, putrescine oxidase.
Class: Oxidoreductases (EC 1.-.-.-) > Acting on the CH-NH2 group of donors (EC 1.4.-.-) > With oxygen as acceptor (EC 1.4.3.-)
Comments:
- 4-aminobutanal condenses non-enzymically to 1-pyrroline.
